A mathematical model (Trypanosoma brucei)

Compartments: cytosol (size 1) GO:0005829; glycosome (size 1) GO:0020015; extracellular (size 1) GO:0005576

Species
- pyruvate [cytosol]: symbol species_1; initial 10; CHEBI:32816; KEGG C00022; cas 127-17-3
- adpc [cytosol]: symbol species_2; initial 1.31652; CHEBI:16761; KEGG C00008; cas 20398-34-9
- atpc [cytosol]: symbol species_3; initial 0.341739; CHEBI:15422; KEGG C00002; cas 56-65-5
- phosphoenolpyruvate [cytosol]: symbol species_4; initial 0; KEGG C00074; cas 138-08-9; CHEBI:18021
- 2phosphoglycerate [cytosol]: symbol species_5; initial 0; CHEBI:17835; KEGG C00631
- ampc [cytosol]: symbol species_6; initial 2.24174; CHEBI:16027; KEGG C00020; cas 61-19-8
- 3phosphoglycerate cytosol [cytosol]: symbol species_7; initial 0; CHEBI:16108; CHEBI:17794; KEGG C00197
- dihydroxyacetonephosphate cytosol [cytosol]: symbol species_8; initial 2.23135; CHEBI:16108; KEGG C00111
- glycerol3phosphate cytosol [cytosol]: symbol species_9; initial 2.76865; CHEBI:15978; KEGG C00093; cas 57-03-4
- glucose [glycosome]: symbol species_10; initial 0; CHEBI:4167; KEGG C00031
- atpg [glycosome]: symbol species_11; initial 0.240502; CHEBI:15422; KEGG C00002; cas 56-65-5
- adpg [glycosome]: symbol species_12; initial 1.519; CHEBI:16761; KEGG C00008; cas 20398-34-9
- ampg [glycosome]: symbol species_13; initial 4.2405; CHEBI:16027; KEGG C00020; cas 61-19-8
- glucose6phosphate [glycosome]: symbol species_14; initial 0.5; CHEBI:4170; KEGG C00668
- fructose6phosphate [glycosome]: symbol species_15; initial 0.5; CHEBI:16084; KEGG C05345
- fructose16bisphosphate [glycosome]: symbol species_16; initial 10; CHEBI:28013; KEGG C05378
- dihydroxyacetonephosphate [glycosome]: symbol species_17; initial 8.47911; CHEBI:16108; KEGG C00111
- glyceraldehyde3phosphate [glycosome]: symbol species_18; initial 2.5; CHEBI:29052; KEGG C00118; cas 591-57-1
- nad [glycosome]: symbol species_19; initial 2; CHEBI:15846; KEGG C00003; cas 53-84-9
- nadh [glycosome]: symbol species_20; initial 2; CHEBI:16908; KEGG C00004
- bisphosphoglycerate [glycosome]: symbol species_21; initial 0.5; CHEBI:16001; KEGG C00236; cas 38168-82-0
- glycerol3phosphate [glycosome]: symbol species_22; initial 10.5209; CHEBI:15978; KEGG C00093; cas 57-03-4
- 3phosphoglycerate [glycosome]: symbol species_23; initial 0; CHEBI:17794; KEGG C00197
- glycerol [glycosome]: symbol species_24; initial 0; CHEBI:17754; KEGG C00116; cas 56-81-5
- glucose external [extracellular]: symbol species_25; initial 5; fixed; CHEBI:4167; KEGG C00031
- pyruvate external [extracellular]: symbol species_26; initial 0; fixed; CHEBI:32816; KEGG C00022; cas 127-17-3
- glycerol external [extracellular]: symbol species_27; initial 0; fixed; CHEBI:17754; KEGG C00116; cas 56-81-5

Reactions
1. glucose transport: glucose external [extracellular] <=> glucose [glycosome]
   rate = function_10(Vmax_v1, species_25, species_10, KGlc, Alpha_v1)
   with Vmax_v1 = 108.9, KGlc = 1, Alpha_v1 = 0.75
   Reactome REACT_2092, GO:0046323
2. hexokinase: glucose [glycosome] + atpg [glycosome] <=> glucose6phosphate [glycosome] + adpg [glycosome]
   rate = RaHXK * compartment_2 * function_11(Vmax_v2, species_10, KGlcInt_v2, species_11, KATPg_v2, species_12, KADPg_v2, species_14, KGlc6P_v2)
   with Vmax_v2 = 1929, KGlcInt_v2 = 0.1, KATPg_v2 = 0.116, KADPg_v2 = 0.126, KGlc6P_v2 = 12
   Reactome REACT_1318, EC 2.7.1.2, GO:0004396, KEGG R00299
3. phosphoglycerate isomerase: glucose6phosphate [glycosome] <=> fructose6phosphate [glycosome]
   rate = compartment_2 * function_12(species_14, species_15, Kms, Kmp, Vf, Vr)
   with Kms = 0.4, Kmp = 0.12, Vf = 1305, Vr = 1305
   Reactome REACT_1164, EC 5.3.1.9, GO:0004347, KEGG R00771
4. phophofructokinase: fructose6phosphate [glycosome] + atpg [glycosome] <=> fructose16bisphosphate [glycosome] + adpg [glycosome]
   rate = RaPFK * compartment_2 * function_13(Vmax_v4, Ki1Fru16BP_v4, species_16, species_15, KFru6P_v4, species_11, KATPg_v4, Ki2Fru16BP_v4)
   with Vmax_v4 = 1708, Ki1Fru16BP_v4 = 15.8, KFru6P_v4 = 0.82, KATPg_v4 = 0.026, Ki2Fru16BP_v4 = 10.7
   Reactome REACT_736, EC 2.7.1.11, GO:0003872, KEGG R00756
5. aldolase: fructose16bisphosphate [glycosome] <=> dihydroxyacetonephosphate [glycosome] + glyceraldehyde3phosphate [glycosome]
   modifiers: atpg [glycosome] (lowers the rate), adpg [glycosome] (lowers the rate), ampg [glycosome] (lowers the rate)
   rate = compartment_2 * function_14(Vmax_v5, species_16, species_18, species_17, Keq_v5, species_11, species_12, species_13, r_v5, KGAP_v5, KGAPi_v5)
   with Vmax_v5 = 560, Keq_v5 = 0.069, r_v5 = 1.19, KGAP_v5 = 0.067, KGAPi_v5 = 0.098
   Reactome REACT_1602, EC 4.1.2.13, GO:0004332, KEGG R01070
6. triosephosphate isomerase: dihydroxyacetonephosphate [glycosome] <=> glyceraldehyde3phosphate [glycosome]
   rate = compartment_2 * function_12(species_17, species_18, Kms, Kmp, Vf, Vr)
   with Kms = 1.2, Kmp = 0.25, Vf = 999.3, Vr = 5696.01
   Reactome REACT_775, EC 5.3.1.1, GO:0004807, KEGG R01015
7. glyceraldehyde3phosphatedehydrogenase: glyceraldehyde3phosphate [glycosome] + nad [glycosome] <=> bisphosphoglycerate [glycosome] + nadh [glycosome]
   rate = compartment_2 * function_15(Vmax_v7, species_18, KGAP_v7, species_19, KNAD_v7, r_v7, species_21, KBPGA13_v7, species_20, KNADH_v7)
   with Vmax_v7 = 720.9, KGAP_v7 = 0.15, KNAD_v7 = 0.45, r_v7 = 0.67, KBPGA13_v7 = 0.1, KNADH_v7 = 0.02
   Reactome REACT_1847, EC 1.2.1.12, GO:0043878, KEGG R01061
8. glycerol3phosphatedehydrogenase: dihydroxyacetonephosphate [glycosome] + nadh [glycosome] <=> nad [glycosome] + glycerol3phosphate [glycosome]
   rate = compartment_2 * function_16(Vmax_v8, species_17, KDHAPg_v8, species_20, KNADH_v8, r_v8, species_19, KNAD_v8, species_22, KGly3Pg_v8)
   with Vmax_v8 = 465, KDHAPg_v8 = 0.1, KNADH_v8 = 0.01, r_v8 = 0.28, KNAD_v8 = 0.4, KGly3Pg_v8 = 2
   Reactome REACT_1146, EC 3.1.3.21, GO:0004367, KEGG R00841
9. glycerol3phosphate oxidase: glycerol3phosphate cytosol [cytosol] => dihydroxyacetonephosphate cytosol [cytosol]
   rate = compartment_1 * function_17(species_9, Km, V)
   with Km = 1.7, V = 368
   EC 1.1.3.21, GO:0004369, KEGG R00846
10. pyruvate transport: pyruvate [cytosol] => pyruvate external [extracellular]
   rate = function_17(species_1, Km, V)
   with Km = 1.96, V = 200
   GO:0050833, GO:0006849
11. phosphoglycerate kinase: bisphosphoglycerate [glycosome] + adpg [glycosome] <=> 3phosphoglycerate [glycosome] + atpg [glycosome]
   rate = compartment_2 * function_18(Vmax_v11, species_21, KBPGA13_v11, species_12, KADPg_v11, r_v11, species_23, KPGA3_v11, species_11, KATPg_v11)
   with Vmax_v11 = 2862, KBPGA13_v11 = 0.003, KADPg_v11 = 0.1, r_v11 = 0.47, KPGA3_v11 = 1.62, KATPg_v11 = 0.29
   Reactome REACT_1186, EC 2.7.2.3, GO:0004618, KEGG R01512
12. pyruvate kinase: phosphoenolpyruvate [cytosol] + adpc [cytosol] <=> pyruvate [cytosol] + atpc [cytosol]
   rate = RaPYK * compartment_1 * function_19(Vmax_v12, species_4, PK_n, species_2, KADP_v12, species_3)
   with Vmax_v12 = 1020, PK_n = 2.5, KADP_v12 = 0.114
   Reactome REACT_1911, EC 2.7.1.40, GO:0004743, KEGG R00200
13. atp utilisation: atpc [cytosol] => adpc [cytosol]
   rate = compartment_1 * function_20(k, species_3, species_2)
   with k = 50
   GO:0006200
14. glycerol kinase: glycerol3phosphate [glycosome] + adpg [glycosome] <=> glycerol [glycosome] + atpg [glycosome]
   rate = compartment_2 * function_21(Vmax_v14, species_22, KGly3Pg_v14, species_12, KADPg_v14, r_v14, species_24, KGlycerol_v14, species_11, KATPg_v14)
   with Vmax_v14 = 200, KGly3Pg_v14 = 3.83, KADPg_v14 = 0.56, r_v14 = 60.86, KGlycerol_v14 = 0.44, KATPg_v14 = 0.24
   EC 2.7.1.30, GO:0004370, KEGG R00847, Reactome REACT_724
15. phosphoglycerate mutase: 3phosphoglycerate cytosol [cytosol] <=> 2phosphoglycerate [cytosol]
   rate = RaPGAM * compartment_1 * function_12(species_7, species_5, Kms, Kmp, Vf, Vr)
   with Kms = 0.27, Kmp = 0.11, Vf = 225, Vr = 495
   KEGG R01518, EC 5.4.2.1, GO:0004619, Reactome REACT_576
16. enolase: 2phosphoglycerate [cytosol] <=> phosphoenolpyruvate [cytosol]
   rate = RaENO * compartment_1 * function_12(species_5, species_4, Kms, Kmp, Vf, Vr)
   with Kms = 0.054, Kmp = 0.24, Vf = 598, Vr = 394.68
   KEGG R00658, EC 4.2.1.11, GO:0004634, Reactome REACT_1400
17. adenylate kinase cytosol: atpc [cytosol] + ampc [cytosol] <=> 2 adpc [cytosol]
   rate = compartment_1 * function_22(k, species_3, species_6, keqak, species_2)
   with k = 1e+06, keqak = 0.442
   KEGG R00127, EC 2.7.4.3, GO:0004017, Reactome REACT_643
18. adenylate kinase glycosome: atpg [glycosome] + ampg [glycosome] <=> 2 adpg [glycosome]
   rate = compartment_2 * function_22(k, species_11, species_13, keqak, species_12)
   with k = 1e+06, keqak = 0.442
   KEGG R00127, EC 2.7.4.3, GO:0004017, Reactome REACT_643
19. 3phosphoglycerate transport: 3phosphoglycerate [glycosome] <=> 3phosphoglycerate cytosol [cytosol]
   rate = k1 * species_23 - k2 * species_7
   with k1 = 1e+06, k2 = 1e+06
   GO:0015120
20. gly3p dhap antiporter: glycerol3phosphate [glycosome] + dihydroxyacetonephosphate cytosol [cytosol] <=> glycerol3phosphate cytosol [cytosol] + dihydroxyacetonephosphate [glycosome]
   rate = k1 * species_22 * species_8 - k2 * species_9 * species_17
   with k1 = 1e+06, k2 = 1e+06
   GO:0015169
21. glycerol transport: glycerol [glycosome] <=> glycerol external [extracellular]
   rate = k1 * species_24 - k2 * species_27
   with k1 = 1e+06, k2 = 1e+06
   GO:0015793

Functions
- function_17(substrate, Km, V) = V * substrate / (Km + substrate)
- function_12(substrate, product, Kms, Kmp, Vf, Vr) = (Vf * substrate / Kms - Vr * product / Kmp) / (1 + substrate / Kms + product / Kmp)
- function_15(Vmax_v7, GAP, KGAP_v7, NAD, KNAD_v7, r_v7, BPGA13, KBPGA13_v7, NADH, KNADH_v7) = Vmax_v7 * (GAP / KGAP_v7 * NAD / KNAD_v7 - r_v7 * BPGA13 / KBPGA13_v7 * NADH / KNADH_v7) / ((1 + GAP / KGAP_v7 + BPGA13 / KBPGA13_v7) * (1 + NAD / KNAD_v7 + NADH / KNADH_v7))
- function_20(k, atpc, adpc) = k * atpc / adpc
- function_19(Vmax_v12, PEP, PK_n, ADPc, KADP_v12, ATPc) = Vmax_v12 * (PEP / (0.34 * (1 + ATPc / 0.57 + ADPc / 0.64)))^PK_n * ADPc / KADP_v12 / ((1 + (PEP / (0.34 * (1 + ATPc / 0.57 + ADPc / 0.64)))^PK_n) * (1 + ADPc / KADP_v12))
- function_16(Vmax_v8, DHAPg, KDHAPg_v8, NADH, KNADH_v8, r_v8, NAD, KNAD_v8, Gly3Pg, KGly3Pg_v8) = Vmax_v8 * (DHAPg / KDHAPg_v8 * NADH / KNADH_v8 - r_v8 * NAD / KNAD_v8 * Gly3Pg / KGly3Pg_v8) / ((1 + DHAPg / KDHAPg_v8 + Gly3Pg / KGly3Pg_v8) * (1 + NADH / KNADH_v8 + NAD / KNAD_v8))
- function_18(Vmax_v11, BPGA13, KBPGA13_v11, ADPg, KADPg_v11, r_v11, PGA3, KPGA3_v11, ATPg, KATPg_v11) = Vmax_v11 * (BPGA13 / KBPGA13_v11 * ADPg / KADPg_v11 - r_v11 * PGA3 / KPGA3_v11 * ATPg / KATPg_v11) / ((1 + BPGA13 / KBPGA13_v11 + PGA3 / KPGA3_v11) * (1 + ADPg / KADPg_v11 + ATPg / KATPg_v11))
- function_13(Vmax_v4, Ki1Fru16BP_v4, Fru16BP, Fru6P, KFru6P_v4, ATPg, KATPg_v4, Ki2Fru16BP_v4) = Vmax_v4 * Ki1Fru16BP_v4 / (Ki1Fru16BP_v4 + Fru16BP) * Fru6P / KFru6P_v4 * ATPg / KATPg_v4 / ((1 + Fru6P / KFru6P_v4 + Fru16BP / Ki2Fru16BP_v4) * (1 + ATPg / KATPg_v4))
- function_21(Vmax_v14, Gly3Pg, KGly3Pg_v14, ADPg, KADPg_v14, r_v14, Glycerol, KGlycerol_v14, ATPg, KATPg_v14) = Vmax_v14 * (Gly3Pg / KGly3Pg_v14 * ADPg / KADPg_v14 - r_v14 * Glycerol / KGlycerol_v14 * ATPg / KATPg_v14) / ((1 + Gly3Pg / KGly3Pg_v14 + Glycerol / KGlycerol_v14) * (1 + ADPg / KADPg_v14 + ATPg / KATPg_v14))
- function_11(Vmax_v2, GlucoseInt, KGlcInt_v2, ATPg, KATPg_v2, ADPg, KADPg_v2, Glc6P, KGlc6P_v2) = Vmax_v2 * GlucoseInt / KGlcInt_v2 * ATPg / KATPg_v2 / ((1 + ATPg / KATPg_v2 + ADPg / KADPg_v2) * (1 + GlucoseInt / KGlcInt_v2 + Glc6P / KGlc6P_v2))
- function_14(Vmax_v5, Fru16BP, GAP, DHAPg, Keq_v5, ATPg, ADPg, AMPg, r_v5, KGAP_v5, KGAPi_v5) = Vmax_v5 * (Fru16BP - GAP * DHAPg / Keq_v5) / (0.009 * (1 + ATPg / 0.68 + ADPg / 1.51 + AMPg / 3.65) + Fru16BP + GAP * 0.015 * (1 + ATPg / 0.68 + ADPg / 1.51 + AMPg / 3.65) / Keq_v5 * 1 / r_v5 + DHAPg * KGAP_v5 / Keq_v5 * 1 / r_v5 + Fru16BP * GAP / KGAPi_v5 + GAP * DHAPg / Keq_v5 * 1 / r_v5)
- function_22(k, atp, amp, keqak, adp) = k * (atp * amp - keqak * adp * adp)
- function_10(Vmax_v1, GlucoseExt, GlucoseInt, KGlc, Alpha_v1) = Vmax_v1 * (GlucoseExt - GlucoseInt) / (KGlc + GlucoseExt + GlucoseInt + Alpha_v1 * GlucoseExt * GlucoseInt / KGlc)

Parameters
RaHXK = 1; RaPFK = 1; RaPYK = 1; RaPGAM = 1; RaENO = 1

This is Albert2005_Glycolysis (BioModels BIOMD0000000211).

Organism: Trypanosoma brucei
Publication: PMID 15955817
Annotated as: Reactome REACT_1383, GO:0006096, KEGG tbr00010

This model is from the article:
Experimental and in silico analyses of glycolytic flux control in bloodstream form Trypanosoma brucei.
Albert MA, Haanstra JR, Hannaert V, Van Roy J, Opperdoes FR, Bakker BM, Michels PA. J Biol Chem2005 Aug 5;280(31):28306-15. 15955817,
Abstract:
A mathematical model of glycolysis in bloodstream form Trypanosoma brucei was developed previously on the basis of all available enzyme kinetic data (Bakker, B. M., Michels, P. A. M., Opperdoes, F. R., and Westerhoff, H. V. (1997) J. Biol. Chem. 272, 3207-3215). The model predicted correctly the fluxes and cellular metabolite concentrations as measured in non-growing trypanosomes and the major contribution to the flux control exerted by the plasma membrane glucose transporter. Surprisingly, a large overcapacity was predicted for hexokinase (HXK), phosphofructokinase (PFK), and pyruvate kinase (PYK). Here, we present our further analysis of the control of glycolytic flux in bloodstream form T. brucei. First, the model was optimized and extended with recent information about the kinetics of enzymes and their activities as measured in lysates of in vitro cultured growing trypanosomes. Second, the concentrations of five glycolytic enzymes (HXK, PFK, phosphoglycerate mutase, enolase, and PYK) in trypanosomes were changed by RNA interference. The effects of the knockdown of these enzymes on the growth, activities, and levels of various enzymes and glycolytic flux were studied and compared with model predictions. Data thus obtained support the conclusion from the in silico analysis that HXK, PFK, and PYK are in excess, albeit less than predicted. Interestingly, depletion of PFK and enolase had an effect on the activity (but not, or to a lesser extent, expression) of some other glycolytic enzymes. Enzymes located both in the glycosomes (the peroxisome-like organelles harboring the first seven enzymes of the glycolytic pathway of trypanosomes) and in the cytosol were affected. These data suggest the existence of novel regulatory mechanisms operating in trypanosome glycolysis.